Potassium voltage-gated channel, KQT-like subfamily

Organism: Homo sapiens

Transport:
3 Calcium: Extracellular Space => Cytoplasm; transporter in Cell Membrane

Regulation:
cGMP-dependent protein kinase inhibits (-) Potassium voltage-gated channel, KQT-like subfamily

Subunits:
Potassium voltage-gated channel subfamily KQT member 2 (KCNQ2, UniProt O43526), 2 copies. Probably important in the regulation of neuronal excitability. Associates with KCNQ3 to form a potassium channel with essentially identical properties to the channel underlying the native M-current, a slowly activating and deactivating potassium conductance which plays a critical role in determining the subthreshold electrical excitability of neurons as well as the responsiveness to synaptic inputs. KCNQ2/KCNQ3 current is blocked by linopirdine and XE991, and activated by the anticonvulsant retigabine. Muscarinic agonist oxotremorine-M strongly suppress KCNQ2/KCNQ3 current in cells in which cloned KCNQ2/KCNQ3 channels were coexpressed with M1 muscarinic receptors
Potassium voltage-gated channel subfamily KQT member 3 (KCNQ3, UniProt O43525). Probably important in the regulation of neuronal excitability. Associates with KCNQ2 or KCNQ5 to form a potassium channel with essentially identical properties to the channel underlying the native M-current, a slowly activating and deactivating potassium conductance which plays a critical role in determining the subthreshold electrical excitability of neurons as well as the responsiveness to synaptic inputs
Potassium voltage-gated channel subfamily KQT member 4 (KCNQ4, UniProt P56696). Probably important in the regulation of neuronal excitability. May underlie a potassium current involved in regulating the excitability of sensory cells of the cochlea. KCNQ4 channels are blocked by linopirdin, XE991 and bepridil, whereas clofilium is without significant effect. Muscarinic agonist oxotremorine-M strongly suppress KCNQ4 current in CHO cells in which cloned KCNQ4 channels were coexpressed with M1 muscarinnic receptors
Potassium voltage-gated channel subfamily KQT member 5 (KCNQ5, UniProt Q9NR82). Probably important in the regulation of neuronal excitability. Associates with KCNQ3 to form a potassium channel which contributes to M-type current, a slowly activating and deactivating potassium conductance which plays a critical role in determining the subthreshold electrical excitability of neurons. May contribute, with other potassium channels, to the molecular diversity of an heterogeneous population of M-channels, varying in kinetic and pharmacological properties, which underlie this physiologically important current. Insensitive to tetraethylammonium, but inhibited by barium, linopirdine and XE991. Activated by niflumic acid and the anticonvulsant retigabine. Muscarine suppresses KCNQ5 current in Xenopus oocytes in which cloned KCNQ5 channels were coexpressed with M(1) muscarinic receptors